alpha phellandrene
Uraba lugens, Comparative Toxicogenomics Database, MeSH C005403

Effects on cell and tissue processes:
- [alpha phellandrene results in increased sensory perception of chemical stimulus] which results in increased positive regulation of neuronal action potential, in Sensilla, Olfactory Receptor Neurons (PMID 25937382)
- alpha phellandrene results in increased sensory perception of chemical stimulus, in Sensilla, Olfactory Receptor Neurons (PMID 25937382)
